Tetradecanoylphorbol Acetate
Murinae, Comparative Toxicogenomics Database, MeSH D013755

Effects on cell and tissue processes:
- Tetradecanoylphorbol Acetate results in increased establishment of protein localization to membrane, in Neuroglia, Cells, Cultured (PMID 28283350)
- [Tetradecanoylphorbol Acetate results in increased establishment of protein localization to membrane] which affects the localization of NCF1 protein, in Neuroglia, Cells, Cultured (PMID 28283350)
- [Tetradecanoylphorbol Acetate results in increased establishment of protein localization to membrane] which affects the localization of NCF2 protein, in Neuroglia, Cells, Cultured (PMID 28283350)
